Regulon: MetR regulon
Organism: Yersinia pestis KIM
Source: RegPrecise 3
Regulator type: Transcription factor
Regulation mode: repressor (activator)
Size: 7 genes in 7 operons
Method: comparative genomics reconstruction; positions are relative to the first gene's start codon
Biological process: Methionine biosynthesis
Effector: Homocysteine
Regulator family: LysR
Regulator locus tag: y0441
Regulog: MetR - Enterobacteriales

Regulated operons:
- metF. Sites: ATATGAATTTTTCAC at -172 (score 3.6); GTGAATATTAATCAT at -148 (score 3.8); ATGAGTTTTTTTCAC at 0 (score 4.6). Genes: metF (y0304): 5,10-methylenetetrahydrofolate reductase (EC 1.5.1.20).
- metR. Site: GTGAAGGACTCTCAT at -13 (score 4.7). Genes: metR (y0441): Homocysteine-responsive transcriptional regulator of methionine metabolism, LysR family.
- luxS. Site: ATGCGCGTCTTTCAC at -103 (score 4.1). Genes: luxS (y0888): S-ribosylhomocysteine lyase (EC 4.4.1.21) / Autoinducer-2 production protein LuxS.
- metH. Site: CTGAAAAAGTCTCAA at -116 (score 4.3). Genes: metH (y0020): 5-methyltetrahydrofolate--homocysteine methyltransferase (EC 2.1.1.13).
- hmp. Site: ATGTGAATTTTTCAT at -149 (score 4.5). Genes: hmp (y1321): Flavohemoprotein (Hemoglobin-like protein) (Flavohemoglobin) (Nitric oxide dioxygenase) (EC 1.14.12.17).
- metA. Site: ATGAAACATTTTCAG at -109 (score 4.8). Genes: metA (y0013): Homoserine O-succinyltransferase (EC 2.3.1.46).
- metE. Site: ATGAGAGTCCTTCAC at -92 (score 4.7). Genes: metE (y0442): 5-methyltetrahydropteroyltriglutamate--homocysteine methyltransferase (EC 2.1.1.14).
